Module M59: dephosphorylation
Bacillus subtilis subsp. subtilis str. 168, Abasy Atlas

Enriched processes: dephosphorylation (GO:0016311, q = 2.9e-02); small molecule biosynthetic process (GO:0044283, q = 2.1e-02)
Method: natural decomposition of the regulatory network into locally independent modules

Genes:
- glcR: HTH-type transcriptional repressor GlcR
- ywpJ: phosphatase YwpJ
